Protein complexes predicted from mass spectrometry experiments, hu.MAP 3.0, confidence level 6 of 6 (1 is the highest)
Organism: Homo sapiens

Complex 12040.1: RFPL2, RFPL3, DAB2IP
Complex 12041.1: ATF4, EEF1B2, VARS1, EEF1G, EEF1D, CARS1, CEBPG, MLLT10, MLLT6, EEF1A1, EEF1A2, TTLL12, KMT5B, EEF1AKMT1, ABTB1, PBDC1
Complex 12042.1: TLDC2, ATP6V0E1, ATP6V1G1, ATP6AP2, GOSR1, RAPGEF3, ATP6V1G2, TFRC, ATP6V1B1, ATP6V1B2, ATP6V1C1, STOM, ATP6V0C, ATP6V1E1, ATP6V1A, CLCN7, AQP5, TPI1, ATP6V0D1, SLC14A1, PLD1, TCIRG1, ATP6AP1, ATP6V1F, VMA21, CYBRD1, MTUS2, CAVIN1, VMA12, CALHM5, ATP6V0D2, ATP11C, ATP6V1C2, GPRC5A, NCOA7, DMXL2, SCFD1, ATP6V0A1, ATP6V1E2, SARAF, ATP6V1G3, VMA22, TMEM237, TRPM7, ROGDI, ATP6V0A4, JPH1, MS4A12, MYOF, TBC1D24, ABCG2, LAMTOR2, DMXL1, ATP6V0A2, WDR7, ATP6V1D
Complex 12043.1: SYCE3, CBFA2T2, CBFA2T3, CENPE, RUNX1T1, MAP3K15, KIFC3, PRDM14, PRDM12, PRDM6
Complex 12044.1: GRIN2A, GRIN2B, LY6D, HIGD2A
Complex 12045.1: PDHA2, PATE1
Complex 12046.1: TMEM97, TMTC2, B3GNT4, PCDHB8, PCDHB10, MYRF, PCDHB9, PCDHB5, PCDHB4, PCDHB2, PCDHB13
Complex 12047.1: KCNA6, ANP32B, TBCB
Complex 12048.1: SBNO1, ERN1, SHB, RAD54L, NTAQ1, ZHX3, ARFGAP3
Complex 12049.1: POU2F2, AQP3, TMEM101
Complex 12050.1: INS, PRSS12, MFAP5, SEMA3G
Complex 12051.1: PDCD6, RNF43, PEF1
Complex 12052.1: KIF2A, Q92617, KIF2C, CEP170B
Complex 12053.1: TRAF5, CCDC40, CACYBP
Complex 12054.1: NAT1, GLRX5, NDNF, MRRF, MCEE, TBCB, KRCC1, NFU1
Complex 12055.1: ACACB, ACACA, TSSK4, OR52H1, THRSP, MID1IP1
Complex 12056.1: AQP5, PHB2
Complex 12057.1: TMEM97, TMTC2, OR10J5, B3GNT4, PCDHB16, PCDHB8, PCDHB10, MYRF, PCDHB9, PCDHB5, PCDHB4, PCDHB3, PCDHB2, PCDHB13, PCDHGA6
Complex 12058.1: LRIF1, DQX1, REXO5
Complex 12059.1: NAMPT, WBP2NL, MAPK15
Complex 12060.1: PAFAH1B1, PAFAH1B2, PAFAH1B3, DIXDC1, FAM124A, CCSER1, CCSER2
Complex 12061.1: LDHA, LDHB, LDHC, LDHAL6A, FAABTP, SLC24A3
Complex 12062.1: ZBTB42, ZNF536, ZEB2, ZNF217, NOL4, ATXN1L, ZEB1, CTBP2, MYT1, PRDM2, CTBP1, UBALD2, RCOR2, LCORL, TEX9, ZNF516, RREB1, DMRTB1, NOL4L, CIC, ZBTB18, PRDM16, NCKAP5L
Complex 12063.1: HSBP1, AANAT, CIDEB
Complex 12064.1: ACOX3, C1QA, TMEM150A
Complex 12065.1: EEF2K, FKBP6, OSBP, PDE4A, CDC37L1
Complex 12066.1: POTEF, GGT1, CTSK, CEP15, PROK2
Complex 12067.1: ELF1, KLHL6
Complex 12068.1: VLDLR, LRRC4, LRRC4C
Complex 12069.1: SDHD, HGF, SDHB, SDHA, DHODH, TMEM95, SDHAF4, SDHC, SDHAF3, SDHAF2
Complex 12070.1: RIMOC1, DEFB135, ATRNL1, TAFA2, RNF157
Complex 12071.1: GK3, GK2
Complex 12072.1: PRMT2, PSRC1, SHANK3
Complex 12073.1: FH, ACO2
Complex 12074.1: ZNF292, P4HB, PGLYRP3, B3GNT5
Complex 12075.1: A8MVJ9, KCNJ6, HPF1
Complex 12076.1: TMEM178A, GSTCD
Complex 12077.1: SH2D1B, SEMA7A, MICAL2, SIRPA, ROR1, SIRPB1, SIRPG, PCDHB13
Complex 12078.1: FHIT, ARHGAP19
Complex 12079.1: PPP6C, ANKRD28, PPP6R2, PLK1, RNASEL, PPP6R3, MRNIP, BORA, SPART, ANKRD44, ANKRD52, PPP6R1
